Left side:
- prostaglandin H1 [prostaglandin H1(1−)]: CHEBI:90793; formula C20H33O5, charge -1; SMILES CCCCC[C@H](O)/C=C/[C@@H]1[C@@H](CCCCCCC(=O)[O-])[C@@H]2C[C@H]1OO2
Right side:
- prostaglandin D1 [prostaglandin D1(1−)]: CHEBI:79010; formula C20H33O5, charge -1; SMILES CCCCC[C@H](O)/C=C/[C@H]1C(=O)C[C@H](O)[C@@H]1CCCCCCC(=O)[O-]
Reaction SMILES (left to right): CCCCC[C@H](O)/C=C/[C@@H]1[C@@H](CCCCCCC(=O)[O-])[C@@H]2C[C@H]1OO2>>CCCCC[C@H](O)/C=C/[C@H]1C(=O)C[C@H](O)[C@@H]1CCCCCCC(=O)[O-]
Status: approved, chemically balanced.

Literature: PMID:22442685, PMID:20347284

These participants make up RHEA:50440: prostaglandin H1 = prostaglandin D1
